XMP biosynthesis via salvage pathway in Roseobacter denitrificans (strain ATCC 33942 / OCh 114) (Erythrobacter sp. (strain OCh 114)) (Roseobacter denitrificans)

Class: Purine metabolism

Sub-pathway: XMP from xanthine
Step 1 of 1: Xanthine-guanine phosphoribosyltransferase, gene gpt (RD1_3201), UniProt Q163Y8, EC 2.4.2.-, 2.4.2.22
  guanine + 5-phospho-alpha-D-ribose 1-diphosphate => GMP + diphosphate [RHEA:25424]
  xanthine + 5-phospho-alpha-D-ribose 1-diphosphate => XMP + diphosphate [RHEA:10800]
  hypoxanthine + 5-phospho-alpha-D-ribose 1-diphosphate => IMP + diphosphate [RHEA:17973]
  Cofactors: Mg(2+)
  Location: Cell inner membrane; Peripheral membrane protein
  Evidence for the pathway: by sequence model
